A biosynthetic gene cluster
Organism: Phoma betae (NCBI taxon 1979465)
Biosynthetic class: PKS
Locus: LC011911.1
Annotation: completeness unknown, quality questionable, entry retired (Duplicate of BGC0001264).

Genes, in cluster order
BAQ25461.1 (612 aa, + strand): putative dehydrogenase
BAQ25462.1 (586 aa, - strand): putative FAD binding domain protein. predicted role: biosynthetic, additional
bet4 (BAQ25463.1; 346 aa, + strand): short-chain dehydrogenase. predicted role: biosynthetic, additional; domain order PKS_KR
bet3 (BAQ25464.1; 364 aa, + strand): zinc-binding dehydrogenase family protein. predicted role: biosynthetic, additional; domain order PKS_ER
bet2 (BAQ25465.1; 521 aa, - strand): cytochrome P450. predicted role: biosynthetic, additional; domains p450
bet1 (BAQ25466.1; 2904 aa, + strand): polyketide synthase. predicted role: biosynthetic; domain order PKS_KS(Iterative-KS) - PKS_AT - PKS_DH - cMT - PKS_KR - TD
BAQ25467.1 (133 aa, - strand): hypothetical protein
BAQ25468.1 (1120 aa, - strand): hypothetical protein

References: PMID 25530455

This cluster makes betaenone C, betaenone A (MIBiG BGC0001280).

Compounds
betaenone C: C21H34O5, 366.2406 Da; SMILES CCC(C)C1C(C2C(CC(CC2C(=O)C1(C)O)(C)O)C)(C)C(=O)/C=C\O; database ids pubchem:71308160
betaenone A: C21H34O5, 366.2406 Da; SMILES CCC(C)C1C2(C3C(CC(CC3C(C1(C)O)(/C(=C/O)/C2=O)O)(C)O)C)C; database ids pubchem:5478031

See also: BGC0001264